FAD biosynthesis in Picrophilus torridus (strain ATCC 700027 / DSM 9790 / JCM 10055 / NBRC 100828 / KAW 2/3)

Class: Cofactor biosynthesis

Sub-pathway: FAD from FMN
Step 1 of 1: FAD synthase, gene ribL (PTO1010), UniProt Q6L0A7, EC 2.7.7.2
  FMN + ATP + H(+) = FAD + diphosphate [RHEA:17237]
  Cofactors: a divalent metal cation
  Evidence for the pathway: by sequence model
